Caption: The endosomal network and the multivesicular bodies (MVBs) pathway. Non-polarized cells (a) have a simpler endosomal system than polarized cells (b). (a) Newly synthesized proteins are transported from the trans-Golgi (TGN) network to the plasma membrane (green and blue arrows). Clustering of proteins into lipid rafts (blue) or interaction of specific motifs in the proteins with clathrin adaptors (green) act as sorting signals. Recycling of endocytosed membrane proteins occurs from early endosomes [also known as sorting endosomes, (EE/SE)] and recycling endosomes (RE, orange arrows). Proteins destined for degradation are sorted into membrane invaginations of the EE/SE. These intralumenal vesicle-containing regions of the EE/SE eventually mature into late endosomes, also known as multivesicular bodies (LE/MVBs). Ubiquitylation of proteins and the ESCRT machinery helps to sort cargo into LE/MVBs and might also participate in their biogenesis [,]. Not all ILVs are destined for lysosomal degradation. Fusion of ILVs with the late endosomal limiting membrane, a process called ‘back-fusion’, is essential for the cytoplasmic delivery of certain proteins and viruses []. In many cells, the limiting membrane of LE/MVBs fuses with the plasma membrane, releasing ILVs into the extracellular space; these vesicles are now referred to as exosomes. (b). Epithelial cells have distinct apical and basolateral membrane domains separated by tight junctions (brown), and a complex endosomal system that is essential for the establishment and maintenance of polarity []. In the biosynthetic route, at the TGN, specific signals help to sort proteins into carrier vesicles that are transported to either the apical or the basolateral membrane. GPI-anchors or association with lipid rafts transport proteins to the apical domain (blue) and proteins containing motifs such as NPXY, YXXΦ, LL and L which interact with clathrin adaptors are transported to the basolateral domain (green) []. In the endocytic route, apical and basolateral proteins are first internalized into early apical or basolateral endosomes [also known as sorting endosomes, (EAE/ASE and EBE/BSE)]. Recycling cargo is transported to common recycling endosomes (CREs) and sorted into separate apical and basolateral recycling routes. In epithelial cells, the apical recycling route also includes the Rab11+ apical recycling endosome (ARE) []. Little is known about sorting of ubiquitylated cargo, the ESCRT machinery or the biogenesis of LE/MVBs in polarized cells, and phenomena such as back-fusion have yet to be demonstrated. Epithelial cells originating from different organs do release exosomes at both the apical and the basolateral surfaces [,,-]. Apical and basolateral endocytic pathways have been shown to intersect at the level of late endosomes in epithelial cells []; however, because exosomes released apically have a different protein composition from those released at the basolateral surface [,], it is also possible that different populations of MVBs generate exosomes destined for apical or basolateral release (see text and for a discussion on polarized sorting into exosomes).
Paper: Itinerant exosomes: emerging roles in cell and tissue polarity. Aparna Lakkaraju, et al. Trends Cell Biol. ;18(5):199-209. PMC3754907, F1
Pathway figure: Endosomal network and the multivesicular bodies (MVBs) pathway
